Reaction: sarcosine,5,6,7,8-tetrahydrofolate:O2 oxidoreductase (demethylating,5,10-methylenetetrahydrofolate-forming)
KEGG reaction R12967

Equation:
Sarcosine + Tetrahydrofolate + Oxygen <=> Glycine + 5,10-Methylenetetrahydrofolate + Hydrogen peroxide

Compounds:
* Oxygen (C00007, O2)
* Hydrogen peroxide (C00027, H2O2)
* Glycine (C00037, C2H5NO2)
* Tetrahydrofolate (C00101, C19H23N7O6)
* 5,10-Methylenetetrahydrofolate (C00143, C20H23N7O6)
* Sarcosine (C00213, C3H7NO2)

Substrate-product pairs:
* Glycine / Sarcosine (RC00060)

Pathways:
* Glycine, serine and threonine metabolism (map00260)
* Metabolic pathways (map01100)

Modules:
* Betaine degradation, bacteria, betaine => pyruvate (M00975)

Enzymes:
* sarcosine oxidase (5,10-methylenetetrahydrofolate-forming) (EC 1.5.3.24)

Orthologs:
* sarcosine oxidase, subunit alpha (soxA, K00302)
* sarcosine oxidase, subunit beta (soxB, K00303)
* sarcosine oxidase, subunit delta (soxD, K00304)
* sarcosine oxidase, subunit gamma (soxG, K00305)
